Complex: Slam-SAP-FynT complex
Organism: Mus musculus
Source: CORUM 5.0

Subunits:
1. Fyn
2. Sh2d1a
3. Slamf1